SO4468 regulon
Shewanella baltica OS155, RegPrecise 3

Regulator family: TetR
Regulator locus tag: Sbal_0272
Regulog: SO4468 - Shewanellaceae
Regulator type: Transcription factor
Regulation mode: repressor
Size: 4 genes in 2 operons
Method: comparative genomics reconstruction; positions are relative to the first gene's start codon

Regulated operons:
- SO4468. Site: CTAGACGACCGGTCTATTTT at -37 (score 5.6). Genes: SO4468 (Sbal_0272): Transcriptional regulator, TetR family.
- SO4469-Sbal_0270-Sbal_0269. Site: TTAGACGACTGGTCTACTAA at -104 (score 5.9). Genes: SO4469 (Sbal_0271): Alcohol dehydrogenase, iron-containing; Sbal_0270: ThiJ/PfpI family protein; Sbal_0269: Glutathione S-transferase (EC 2.5.1.18).
